Activation, FOXO
Key event 1293, AOP-Wiki

Level of organisation: Cellular
Cell type: eukaryotic cell
Component: process signaling (GO:0023052), object forkhead box protein O (Caenorhabditis elegans) (PR:O16850), action increased
Upstream events: Activation, JNK; Activation, MAPK
Downstream events: Inhibition, Wnt pathway; Increase, Lipid degradation

Part of:
- Activation of c-Jun N-terminal kinase (JNK) and Forkhead box O (FOXO) and reduction of WNT pathways leading to reproductive failure: Integrated multi-OMICS approach for AOP building (AOP 210, as key event)
- DBDPE-induced DNA damage increase in liver leading to Non-alcoholic fatty liver disease via liver steatosis and inhibition of regeneration (AOP 591, as key event)